MNXR206628: reaction in the MetaNetX namespace

Reaction: 3(S)-hydroxy-docosa-7,10,13,16,19-all-cis-pentaenoyl-CoA (MNXM1560347) + NADP(+) (MNXM5) = H(+) (MNXM1) + 3-oxo-(7Z,10Z,13Z,16Z,19Z)-docosapentaenoyl-CoA (MNXM730960) + NADPH (MNXM738702)
Mass and charge balanced.
Compounds:
- 3(S)-hydroxy-docosa-7,10,13,16,19-all-cis-pentaenoyl-CoA (MNXM1560347; vmhM:CE4817), C43H64N7O18P3S, charge -4, SMILES CCC=CCC=CCC=CCC=CCC=CCCCC(O)CC(=O)SCCN=C([O-])CCN=C([O-])C(O)C(C)(C)COP(=O)(O)OP(=O)(O)OCC1OC(N2C=NC3=C(N)N=CN=C32)C(O)C1OP(=O)([O-])[O-]
- NADP(+) (MNXM5; chebi:58349), C21H25N7O17P3, charge -3, SMILES NC(=O)C1=CC=C[N+]([C@@H]2O[C@H](COP(=O)([O-])OP(=O)([O-])OC[C@H]3O[C@@H](N4C=NC5=C4N=CN=C5N)[C@H](OP(=O)([O-])[O-])[C@@H]3O)[C@@H](O)[C@H]2O)=C1
- H(+) (MNXM1; mnx:PROTON), H, charge 1, SMILES [H+]
- 3-oxo-(7Z,10Z,13Z,16Z,19Z)-docosapentaenoyl-CoA (MNXM730960; chebi:73863), C43H62N7O18P3S, charge -4, SMILES CC/C=C\C/C=C\C/C=C\C/C=C\C/C=C\CCCC(=O)CC(=O)SCCNC(=O)CCNC(=O)[C@H](O)C(C)(C)COP(=O)([O-])OP(=O)([O-])OC[C@H]1O[C@@H](N2C=NC3=C2N=CN=C3N)[C@H](O)[C@@H]1OP(=O)([O-])[O-]
- NADPH (MNXM738702; chebi:57783), C21H26N7O17P3, charge -4, SMILES NC(=O)C1=CN([C@@H]2O[C@H](COP(=O)([O-])OP(=O)([O-])OC[C@H]3O[C@@H](N4C=NC5=C4N=CN=C5N)[C@H](OP(=O)([O-])[O-])[C@@H]3O)[C@@H](O)[C@H]2O)C=CC1

The same reaction in each source database:
- VMH RE3121C: h + Nicotinamide adenine dinucleotide phosphate - reduced + 3-oxo-docosa-7,10,13,16,19-all-cis-pentaenoyl-CoA => Nicotinamide adenine dinucleotide phosphate + 3(S)-hydroxy-docosa-7,10,13,16,19-all-cis-pentaenoyl-CoA
- VMH RE3121R: h + Nicotinamide adenine dinucleotide phosphate - reduced + 3-oxo-docosa-7,10,13,16,19-all-cis-pentaenoyl-CoA => Nicotinamide adenine dinucleotide phosphate + 3(S)-hydroxy-docosa-7,10,13,16,19-all-cis-pentaenoyl-CoA
